dehydroabietadienal (cpd39927) in ModelSEED biochemistry

formula C20H28O, charge 0; SMILES CC(C)c1ccc2c(c1)CC[C@H]1[C@](C)(C=O)CCC[C@]21C; InChIKey YCLCHPWRGSDZKL-SLFFLAALSA-N

Synonyms: Dehydroabietal; Dehydroabietic aldehyde; Dehydroabietinal; abieta-8,11,13-trien-18-al

ChEBI 52487

Formed in:
- NADPH + O2 + H+ + dehydroabietadienol => 2 H2O + NADP + dehydroabietadienal (rxn49759)
Consumed in:
- H2O + NADP + dehydroabietadienal <=> NADPH + 2 H+ + Dehydroabietate (rxn49761)